Pathway: beta-carotene biosynthesis
Organism: Podospora anserina (strain S / ATCC MYA-4624 / DSM 980 / FGSC 10383) (Pleurage anserina)

Class: Carotenoid biosynthesis

Member: Bifunctional lycopene cyclase/phytoene synthase, gene Pa_1_15240, UniProt B2ATB0, EC 5.5.1.19, 2.5.1.32
  all-trans-lycopene = gamma-carotene [RHEA:32219]
  gamma-carotene = all-trans-beta-carotene [RHEA:32239]
  2 (2E,6E,10E)-geranylgeranyl diphosphate => 15-cis-phytoene + 2 diphosphate [RHEA:34475]
  2 (2E,6E,10E)-geranylgeranyl diphosphate => (1R,2R,3R)-prephytoene diphosphate + diphosphate [RHEA:22296]
  (1R,2R,3R)-prephytoene diphosphate => 15-cis-phytoene + diphosphate [RHEA:34479]
  Location: Membrane; Multi-pass membrane protein
  Function: Bifunctional enzyme that catalyzes the reactions from geranylgeranyl diphosphate to phytoene (phytoene synthase) and lycopene to beta-carotene via the intermediate gamma-carotene (lycopene cyclase).
  Evidence for the pathway: by similarity
